Pathway figure: Let-7 as a Promising Target in Aging and Aging-Related Diseases: A Promise or a Pledge
Paper: Let-7 as a Promising Target in Aging and Aging-Related Diseases: A Promise or a Pledge. Ya Wang, et al. Biomolecules. 2022 Aug;12(8):1070. PMC9406090, F2
Automatic matches of the figure's words to Homo sapiens gene names (unchecked): DROSHA, LIN28A, LIN28B, TUT4, TUT7, DIS3L2
Automatic matches of the figure's words to Mus musculus gene names (unchecked): It, Drosha, Lin28a, Lin28b, Tut4, Tut7, Dis3l2, Mp

Caption: Biogenesis and regulatory pathways of let-7 family members. (a) Let-7 follows the typical miRNA biogenesis pathway. (b) TUTases specifically mono-uridylate the 3′ end of the 1 nt, yielding the 2 nt 3′ overhang preferred by Dicer to facilitate processing of pre-let-7. (c) Pre-let-7 is oligonucleotidylated at the 3′ end by Lin28A and TUT4/7 and is resistant to cleavage by Dicer but sensitive to catalytic degradation by DIS3L2. (d) The methylated Lin28A and Lin28B nucleus bind to pri-let-7 in the nucleus and segregate it into nucleosomes, preventing Drosha-mediated processing.
